Complex: Ternary complex (CCD1, Dvl, Rac)
Species: Mammalia
Database: CORUM
Functions: JNK cascade
Purification: coimmunoprecipitation
Reference: PMID 15262978

Subunits (3):
- Akt1: RAC-alpha serine/threonine-protein kinase
- DIXDC1: Dixin
- Dvl1: Segment polarity protein dishevelled homolog DVL-1
